Organism: Haemophilus influenzae Rd KW20
Source: RegPrecise 3
Regulator type: Transcription factor
Regulation mode: repressor (activator)
Size: 20 genes in 12 operons
Method: comparative genomics reconstruction; positions are relative to the first gene's start codon

Regulated operons:
Operon hpt
  Sites: GAAATTGAGAATAATTCTT at -200 (score 4.4); GAGAATAATTCTTATTGAC at -194 (score 4.3)
  hpt (HI1153): Hypoxanthine-guanine phosphoribosyltransferase (EC 2.4.2.8)
Operon hbp
  Sites: AAAAATGATTTTCTTTTAT at -134 (score 4.2); ATGTATAATAATTATTATC at -39 (score 4.6); TATAATAATTATTATCATT at -36 (score 4.4); AATAATTATTATCATTAAA at -33 (score 5)
  hbp (HI0712): Hemoglobin-binding protein, TonB-dependent receptor
Operon iga
  Sites: AATATCAAAAATTATTATC at -204 (score 4.5); AAAAATTATTATCATTACC at -198 (score 5)
  iga (HI0990): Immunoglobulin A1 protease autotransporter (EC 3.4.21.72)
Operon hbp
  Sites: AATCATCATAATGATTACT at -232 (score 4.2); ATATATGACAATTATTATC at -67 (score 4.3); GACAATTATTATCATTAAG at -61 (score 4.6)
  hbp (HI0635): Hemoglobin-binding protein, TonB-dependent receptor
Operon exbB-exbD-tonB
  Sites: ATGATTGAAATTCATTCTC at -62 (score 4.1); GAAATTCATTCTCAATTAT at -56 (score 4.2)
  exbB (HI0253): Ferric siderophore transport system, biopolymer transport protein ExbB
  exbD (HI0252): TonB system transport protein ExbD type-2/biopolymer transport protein
  tonB (HI0251): Ferric siderophore transport system, periplasmic binding protein TonB
Operon sitA-sitB-sitC-sitD
  Sites: TATTTTGATAATCATTCCC at -127 (score 4.5); GATAATCATTCCCATTCCA at -121 (score 4.2)
  sitA (HI0362): Manganese ABC transporter, periplasmic-binding protein SitA
  sitB (HI0361): Manganese ABC transporter, ATP-binding protein SitB
  sitC (HI0360): Manganese ABC transporter, inner membrane permease protein SitC
  sitD (HI0359): Manganese ABC transporter, inner membrane permease protein SitD
Operon nrfA-nrfB-nrfC-nrfD
  Sites: GATAATAATACTCAAAATT at -160 (score 4.6); GATATTAATAATAATTCTC at 26 (score 5.1)
  nrfA (HI1069): Cytochrome c552 precursor (EC 1.7.2.2)
  nrfB (HI1068): Cytochrome c-type protein NrfB precursor
  nrfC (HI1067): NrfC protein
  nrfD (HI1066): NrfD protein
Operon hemR
  Site: ATAAATAATTATCATTAAG at -33 (score 4.6)
  hemR (HI0113): TonB-dependent hemin receptor, outer membrane protein
Operon hugZ
  Site: AATAATAAAAATTAATTGT at -36 (score 4.2)
  hugZ (HI0854): Putative heme iron utilization protein
Operon cjrC
  Site: GATAATCATAATATTTCTC at -39 (score 4.7)
  cjrC (HI1217): TonB-dependent receptor
Operon tyrS
  Sites: AGGAATTATTTTCATTTAA at -190 (score 4.1); GCTATTGATAACAATTATC at -160 (score 4.7)
  tyrS (HI1610): Tyrosyl-tRNA synthetase (EC 6.1.1.1)
Operon hgp2
  Sites: AATAATGAGAATAGTTTTT at -85 (score 4.4); GAGAATTATTATTATTTTT at 2 (score 4.9)
  hgp2 (HI0661): Probable hemoglobin and hemoglobin-haptoglobin-binding protein, TonB-dependent receptor

Regulon: Fur regulon
Biological process: Iron homeostasis
Effector: Iron ion, (Fe2+)
Regulator family: FUR
Regulator locus tag: HI0190
Regulog: Fur - Pasteurellales
